(4Z)-decenoyl-CoA(4-) + oxidized [electron-transfer flavoprotein] + H(+) = (2E,4Z)-decadienoyl-CoA + reduced [electron-transfer flavoprotein]
Rhea reaction RHEA:84475

Left side:
- (4Z)-decenoyl-CoA(4-) [(4Z)-decenoyl-CoA(4−)]: CHEBI:233838; formula C31H48N7O17P3S, charge -4; SMILES CCCCC/C=C\CCC(=O)SCCNC(=O)CCNC(=O)[C@H](O)C(C)(C)COP(=O)([O-])OP(=O)([O-])OC[C@H]1O[C@@H](n2cnc3c(N)ncnc32)[C@H](O)[C@@H]1OP(=O)([O-])[O-]
- oxidized [electron-transfer flavoprotein]: GENERIC:10685; reactive part FAD (CHEBI:57692)
- H(+) [hydron]: CHEBI:15378; formula H, charge 1; SMILES [H+]
Right side:
- (2E,4Z)-decadienoyl-CoA [(2E,4Z)-deca-2,4-dienoyl-CoA(4−)]: CHEBI:137593; formula C31H46N7O17P3S, charge -4; SMILES CCCCC/C=C\C=C\C(=O)SCCNC(=O)CCNC(=O)[C@H](O)C(C)(C)COP(=O)([O-])OP(=O)([O-])OC[C@H]1O[C@@H](n2cnc3c(N)ncnc32)[C@H](O)[C@@H]1OP(=O)([O-])[O-]
- reduced [electron-transfer flavoprotein]: GENERIC:10686; reactive part FADH2 (CHEBI:58307)
Reaction SMILES (left to right): CCCCC/C=C\CCC(=O)SCCNC(=O)CCNC(=O)[C@H](O)C(C)(C)COP(=O)([O-])OP(=O)([O-])OC[C@H]1O[C@@H](N2C=NC3=C2N=CN=C3N)[C@H](O)[C@@H]1OP(=O)([O-])[O-].CC1=CC2=C(C=C1C)N(C[C@H](O)[C@H](O)[C@H](O)COP(=O)([O-])OP(=O)([O-])OC[C@H]1O[C@@H](N3C=NC4=C3N=CN=C4N)[C@H](O)[C@@H]1O)C1=NC(=O)[N-]C(=O)C1=N2.[H+]>>CCCCC/C=C\C=C\C(=O)SCCNC(=O)CCNC(=O)[C@H](O)C(C)(C)COP(=O)([O-])OP(=O)([O-])OC[C@H]1O[C@@H](N2C=NC3=C2N=CN=C3N)[C@H](O)[C@@H]1OP(=O)([O-])[O-].CC1=CC2=C(C=C1C)N(C[C@H](O)[C@H](O)[C@H](O)COP(=O)([O-])OP(=O)([O-])OC[C@H]1O[C@@H](N3C=NC4=C3N=CN=C4N)[C@H](O)[C@@H]1O)C1=C(N2)C(=O)NC(=O)N1
Status: preliminary, chemically balanced.
Gene Ontology function: GO:0070991 medium-chain fatty acyl-CoA dehydrogenase activity
Comment: Inferred from experimental evidence in parent RHEA:14477.
Specific form of: a medium-chain 2,3-saturated fatty acyl-CoA + oxidized [electron-transfer flavoprotein] + H(+) = a medium-chain (2E)-enoyl-CoA + reduced [electron-transfer flavoprotein] (RHEA:14477)

Enzymes curated in Swiss-Prot (13 proteins, 6 organisms):
- Bos taurus (Bovine): ACADVL, Very long-chain specific acyl-CoA dehydrogenase, mitochondrial (P48818; physiological direction left-to-right; by similarity)
- Homo sapiens (Human): ACADL, Long-chain specific acyl-CoA dehydrogenase, mitochondrial (P28330; physiological direction left-to-right; curator inference; PMID:17564966); ACADVL, Very long-chain acyl-CoA dehydrogenase, mitochondrial (P49748; physiological direction left-to-right; curator inference; PMID:17564966); ACAD9, Complex I assembly factor ACAD9, mitochondrial (Q9H845; physiological direction left-to-right; curator inference; PMID:16020546, PMID:17564966)
- Macaca fascicularis (Crab-eating macaque) (Cynomolgus monkey): ACADL, Long-chain specific acyl-CoA dehydrogenase, mitochondrial (Q60HI0; physiological direction left-to-right; by similarity); ACADVL, Very long-chain specific acyl-CoA dehydrogenase, mitochondrial (Q8HXY7; physiological direction left-to-right; by similarity)
- Mus musculus (Mouse): Acadvl, Very long-chain specific acyl-CoA dehydrogenase, mitochondrial (P50544; physiological direction left-to-right; by similarity); Acadl, Long-chain specific acyl-CoA dehydrogenase, mitochondrial (P51174; physiological direction left-to-right; by similarity); Acad9, Complex I assembly factor ACAD9, mitochondrial (Q8JZN5; physiological direction left-to-right; by similarity)
- Rattus norvegicus (Rat): Acad9, Complex I assembly factor ACAD9, mitochondrial (B1WC61; physiological direction left-to-right; by similarity); Acadl, Long-chain specific acyl-CoA dehydrogenase, mitochondrial (P15650; physiological direction left-to-right; by similarity); Acadvl, Very long-chain specific acyl-CoA dehydrogenase, mitochondrial (P45953; physiological direction left-to-right; by similarity)
- Sus scrofa (Pig): ACADL, Long-chain specific acyl-CoA dehydrogenase, mitochondrial (P79274; physiological direction left-to-right; by similarity)

Literature: PMID:26474213
